The enhanced representation of UDP-d-galacturonate biosynthesis I pathway starting from UDP-d-glucuronate in prototype Populus PGDB
Enhancing a Pathway-Genome Database (PGDB) to capture subcellular localization of metabolites and enzymes: the nucleotide-sugar biosynthetic pathways of Populus trichocarpa. Ambarish Nag, et al. Database (Oxford). 2012;2012:bas013. PMC3316911, F5

The enhanced representation of UDP-d-galacturonate biosynthesis I pathway starting from UDP-d-glucuronate in prototype Populus PGDB. The two metabolites in this pathway are linked by green arrows to two other pathways, UDP-d-xylose biosynthesis and UDP-d-galacturonate biosynthesis II.
